An enzyme

[Reaction]
- [protein]-Npi-phospho-L-histidine + lactose[side 1] = [protein]-L-histidine + lactose 6'-phosphate[side 2]

[Reactions in KEGG]
- Protein N(pi)-phospho-L-histidine + Lactose <=> Protein histidine + Lactose 6'-phosphate (R04393)
- Protein N(pi)-phospho-L-histidine + Lactose <=> Protein histidine + Lactose 6'-phosphate (R06237)

[Substrates]
- [protein]-Npi-phospho-L-histidine; lactose[side 1]

[Products]
- [protein]-L-histidine; lactose 6'-phosphate[side 2]

[Pathways]
- Galactose metabolism (map00052)
- Metabolic pathways (map01100)

Name of this enzyme: protein-Npi-phosphohistidine---lactose phosphotransferase
EC 2.7.1.207
Class: Transferases > Transferring phosphorus-containing groups > Phosphotransferases with an alcohol group as acceptor
Systematic name: protein-Npi-phospho-L-histidine:lactose Npi-phosphotransferase
Also called: lacEF (gene names); lactose PTS permease; EIILac; Enzyme IILac

[Comment]
- This enzyme is a component (known as enzyme II) of a phosphoenolpyruvate (PEP)-dependent, sugar transporting phosphotransferase system (PTS). The system, which is found only in prokaryotes, simultaneously transports its substrate from the periplasm or extracellular space into the cytoplasm and phosphorylates it. The phosphate donor, which is shared among the different systems, is a phospho-carrier protein of low molecular mass that has been phosphorylated by EC 2.7.3.9 (phosphoenolpyruvate---protein phosphotransferase). Enzyme II, on the other hand, is specific for a particular substrate, although in some cases alternative substrates can be transported with lower efficiency. The reaction involves a successive transfer of the phosphate group to several amino acids within the enzyme before the final transfer to the substrate.

[Orthologs]
- lactose PTS system EIIA component (lacF, K02786)
- lactose PTS system EIICB component (lacE, K02788)

[History]
- EC 2.7.1.207 created 1972 as EC 2.7.1.69, part transferred 2016 to EC 2.7.1.207

[References]
- Hengstenberg W. Solubilization of the membrane bound lactose specific component of the staphylococcal PEP dependant phosphotransferase system. FEBS Lett 8:277-280 (1970) PMID:11947593
- Vadeboncoeur C and Proulx M. Lactose transport in Streptococcus mutans: isolation and characterization of factor IIIlac, a specific protein component of the phosphoenolpyruvate-lactose phosphotransferase system. Infect Immun 46:213-9 (1984) PMID:6480107
- Breidt F Jr et al. Identification of the genes for the lactose-specific components of the phosphotransferase system in the lac operon of Staphylococcus aureus. J Biol Chem 262:16444-9 (1987) PMID:2824493
- de Vos WM et al. Characterization of the lactose-specific enzymes of the phosphotransferase system in Lactococcus lactis. J Biol Chem 265:22554-60 (1990) PMID:2125052
- Peters D et al. Lactose-specific enzyme II of the phosphoenolpyruvate-dependent phosphotransferase system of Staphylococcus aureus. Purification of the histidine-tagged transmembrane component IICBLac and its hydrophilic IIB domain by metal-affinity chromatography, and functional characterization. Eur J Biochem 228:798-804 (1995) PMID:7737179
